A KEGG ortholog group

## Pathways
  Toll and Imd signaling pathway (map04624)

The ortholog described above: peptidoglycan recognition protein LA
KEGG ortholog K24092
Symbol: PGRP-LA

## Genes in model organisms
  Drosophila melanogaster (fruit fly): PGRP-LA
